B cell
Atlas of Inflammation Resolution. Organism: Homo sapiens.

Steps:
1. JUN [nucleus] => JUN {phosphorylated} [nucleus] (catalysed by MAPK8 {phosphorylated} [nucleus]; PMID 8452819)
2. JUN [nucleus] => ADP [nucleus] (catalysed by MAPK8 {phosphorylated} [nucleus]; PMID 8452819)
3. PTPRC [bcell] activates LYN [bcell] (PMID 11913948)
4. LYN [bcell] => Pi [bcell] (catalysed by PTPRC [bcell]; PMID 11913948)
5. LYN [bcell] => LYN {phosphorylated} [bcell] (catalysed by LYN {phosphorylated} [bcell]; PMID 11913948)
6. LYN [bcell] => ADP [bcell] (catalysed by LYN {phosphorylated} [bcell]; PMID 11913948)
7. CD79A:CD79B:FCAMR [bcell] => CD79A:CD79B:FCAMR [bcell] (catalysed by LYN {phosphorylated} [bcell], Antigen; PMID 12119152)
8. CD79A:CD79B:FCAMR [bcell] => ADP [bcell] (catalysed by LYN {phosphorylated} [bcell], Antigen; PMID 12119152)
9. CD79A:CD79B:FCAMR:BLK:BTK:LYN:SYK [bcell] => CD79A:CD79B:FCAMR:BLK:BTK:LYN:SYK [bcell] (catalysed by SYK {phosphorylated} [bcell], LYN {phosphorylated} [bcell]; PMID 12119152, 11293115)
10. CD79A:CD79B:FCAMR:BLK:BTK:LYN:SYK [bcell] => ADP [bcell] (catalysed by SYK {phosphorylated} [bcell], LYN {phosphorylated} [bcell]; PMID 12119152, 11293115)
11. BTK [bcell] => BTK {phosphorylated} [bcell] (catalysed by LYN {phosphorylated} [bcell]; PMID 11913948)
12. BTK [bcell] => ADP [bcell] (catalysed by LYN {phosphorylated} [bcell]; PMID 11913948)
13. CD22 [bcell] => CD22 {phosphorylated} [bcell] (catalysed by LYN {phosphorylated} [bcell]; PMID 11913948)
14. CD22 [bcell] => ADP [bcell] (catalysed by LYN {phosphorylated} [bcell]; PMID 11913948)
15. BLNK [bcell] => BLNK {phosphorylated} [bcell] (catalysed by CD79A:CD79B:FCAMR:BLK:BTK:LYN:SYK [bcell]; PMID 12119152, 11293115)
16. BLNK [bcell] => ADP [bcell] (catalysed by CD79A:CD79B:FCAMR:BLK:BTK:LYN:SYK [bcell]; PMID 12119152, 11293115)
17. BTK:BLNK:GRB2:PLCG2:SOS1 [bcell] => BTK:BLNK:GRB2:PLCG2:SOS1 [bcell] (catalysed by BTK:BLNK:GRB2:PLCG2:SOS1 [bcell]; PMID 12040177, 11293115)
18. BTK:BLNK:GRB2:PLCG2:SOS1 [bcell] => ADP [bcell] (catalysed by BTK:BLNK:GRB2:PLCG2:SOS1 [bcell]; PMID 12040177, 11293115)
19. PIP2 [bcell] activates IP3 [bcell] (catalysed by BTK:BLNK:GRB2:PLCG2:SOS1 [bcell]; PMID 11293115, 28615414)
20. PIP2 [bcell] activates DAG [bcell] (catalysed by BTK:BLNK:GRB2:PLCG2:SOS1 [bcell]; PMID 11293115, 28615414)
21. HRAS:GDP [bcell] => HRAS:GTP [bcell] (catalysed by BTK:BLNK:GRB2:PLCG2:SOS1 [bcell]; PMID 11293115)
22. HRAS:GDP [bcell] => GDP [bcell] (catalysed by BTK:BLNK:GRB2:PLCG2:SOS1 [bcell]; PMID 11293115)
23. IP3 [bcell] activates IP3R [endoplasmicreticulum] (PMID 28615414)
24. IKK [bcell] => IKK {phosphorylated} [bcell] (catalysed by DAG:PRKCA [bcell]; PMID 11293115)
25. NFKBIA:NFKB1 [bcell] activates NFKBIA {phosphorylated} [bcell] (catalysed by IKK {phosphorylated} [bcell]; PMID 11293115)
26. NFKBIA:NFKB1 [bcell] activates NFKB1 [bcell] (catalysed by IKK {phosphorylated} [bcell]; PMID 11293115)
27. NFKB1 [bcell] => NFKB1 [nucleus] (transport; PMID 11293115)
28. BCR-responsive genes [nucleus] => BCRRESPONSIVE MRNA [nucleus] (transcription; stimulated by JUN:FOS [nucleus], NFAT (NFATC1, NFATC2, NFATC3, NFATC4, NFAT5) [nucleus], NFKB1 [nucleus]; PMID 24803541, 11293115, 8452819)
29. BCRRESPONSIVE MRNA [nucleus] activates b cell response [nucleus] (PMID 24803541, 11293115, 8452819)
30. Ca++ [bcell] activates CRACR2A [bcell] (PMID 32210952)
31. Calmodulin:Ca++:Ca++ [bcell] activates RCAN [bcell] (PMID 32210952)
32. NFAT (NFATC1, NFATC2, NFATC3, NFATC4, NFAT5) {phosphorylated} [bcell] => NFAT (NFATC1, NFATC2, NFATC3, NFATC4, NFAT5) [bcell] (catalysed by RCAN [bcell]; PMID 32210952)
33. NFAT (NFATC1, NFATC2, NFATC3, NFATC4, NFAT5) {phosphorylated} [bcell] => Pi [bcell] (catalysed by RCAN [bcell]; PMID 32210952)
34. NFAT (NFATC1, NFATC2, NFATC3, NFATC4, NFAT5) [bcell] => NFAT (NFATC1, NFATC2, NFATC3, NFATC4, NFAT5) [nucleus] (transport; PMID 32210952)
35. EPHB2 [bcell] => EPHB2 {phosphorylated} [bcell] (catalysed by MAP2K1 {phosphorylated} [bcell]; PMID 24803541)
36. EPHB2 [bcell] => ADP [bcell] (catalysed by MAP2K1 {phosphorylated} [bcell]; PMID 24803541)
37. EPHB2 {phosphorylated} [bcell] => EPHB2 {phosphorylated} [nucleus] (transport; PMID 24803541)
38. EPHB2 {phosphorylated} [nucleus] activates JUN:FOS [nucleus] (PMID 24803541, 8452819)
39. RAC1:GDP [bcell] => RAC1:GTP [bcell] (catalysed by BLNK:VAV1 [bcell]; PMID 19833725)
40. RAC1:GDP [bcell] => GDP [bcell] (catalysed by BLNK:VAV1 [bcell]; PMID 19833725)
41. RAC1:GTP [bcell] activates MEKK1 [bcell] (PMID 17143273)
42. MEKK1 [bcell] => MAPK14 [bcell] (PMID 17143273)
43. MAPK8 [bcell] => MAPK8 {phosphorylated} [bcell] (catalysed by MEKK1 [bcell]; PMID 17143273)
44. MAPK14 [bcell] => MAPK14 [nucleus] (transport)
45. MAPK14 [nucleus] activates JUN:FOS [nucleus] (PMID 24803541, 8452819)
46. MAPK8 {phosphorylated} [bcell] => MAPK8 {phosphorylated} [nucleus] (transport; PMID 8452819)
47. CD19 [bcell] => CD19 {phosphorylated} [bcell] (PMID 11913948)
48. CD79A:CD79B:FCAMR:BLK:BTK:LYN:SYK [cytosol] activates CD79A:CD79B:FCAMR:BLK:BTK:LYN:SYK [bcell] (PMID 12119152)
49. HRAS:GTP:RAF1 [cytosol] activates HRAS:RAF1:GTP [bcell] (PMID 11293115)
50. HRAS:RAF1:GTP:MAP2K1 [cytosol] activates HRAS:RAF1:GTP:MAP2K1 [bcell] (PMID 11293115)
51. HRAS:RAF1:GTP:MAP2K1 [bcell] activates MAP2K1 {phosphorylated} [bcell] (catalysed by HRAS:RAF1:GTP:MAP2K1 [bcell]; PMID 11293115)
52. HRAS:RAF1:GTP:MAP2K1 [bcell] activates HRAS:RAF1:GTP [bcell] (catalysed by HRAS:RAF1:GTP:MAP2K1 [bcell]; PMID 11293115)

Genes: NFKB1, FOS, JUN, NFATC1, NFATC2, NFATC3, NFATC4, NFAT5, BLK, LYN, BTK, SYK, FCAMR, CD79A, CD79B, BLNK, SOS1, GRB2, PLCG2, PRKCA, NFKBIA, MAPK8, MAPK14, EPHB2, RAF1, MAP2K1, HRAS, MAP3K1, VAV1, RAC1, CRACR2A, CD19, CD22

Small molecules and drugs: ADP, Pi, DAG, PIP2, IP3, Ca++, GTP, GDP, Antigen

Outcomes and processes: b cell response